Pathway figure: Key mediators of innate and adaptive immunity, development, and signalling
Paper: Genomic modulators of the immune response. Julian C. Knight. Trends Genet. 2013 Feb;29(2):74-83. PMC3605582, F1
Text mining of the figure suggests these Homo sapiens genes: PREB, CD4, TLR1, TLR2, TLR4, TLR6, TLR5, TLR9, TLR3, TLR7, IRAK4, IRAK1, TRAF6, TRAF3, MYD88, IRF3, IRF7, IL12A, IL12B, IL12RB1, IL12RB2, IL23R, IL23A, HLA-A, HLA-B, LTA, LTB, TNF, C4A, C2, JAK2, TYK2, STAT3, STAT4

Caption: Overview of key mediators of innate and adaptive immunity, development, and signalling. This is presented to provide context for genetic variants implicated in different Mendelian diseases with immune phenotypes (indicated by red filled circles numbered from 1 to 30), and common autoimmune diseases (blue filled circles numbered from 1 to 21). These numbers correspond to the diseases described in . (a) Development of the myeloid and lymphoid lineages is shown together with key cell types involved in innate and adaptive immunity. (b) The role of an antigen-presenting cell (illustrated here for a dendritic cell) is shown, including antigen presentation via the endogenous pathway (MHC class I molecules) or the exogenous pathway (MHC class II molecules). The MHC gene locus is shown in terms of the classical class I and class II regions, with the intervening class III region. (c) Toll-like receptor signalling is a key component of the innate immune response involved in pathogen recognition (). (d) IL-12/IL-23 receptors and the JAK–STAT signalling pathways are central to the cytokine cascade and inflammatory response together with modulation/expansion of Th17 cells. Genetic variation in genes encoding different proteins in these pathways has been associated with autoimmunity by recent GWAS implicating dysregulation of IL-12 signalling (Th1 cells) and IL-23 signalling (Th17 cells) . Abbreviations: IKK, inhibitor of κ light polypeptide gene enhancer in B cells kinase; IL-1Rs, interleukin-1 receptors; IRAK, IL-1R-associated kinase; IRF, interferon regulatory factor; JAK, Janus kinase; MHC, major histocompatibility complex; MyD88, myeloid differentiation primary-response protein 88; NEMO, NF-κB essential modulator; NK cell, natural killer cell; STAT, signal transducer and activator of transcription; TCR, T cell receptor; Tfh, follicular helper T cell; Th, T helper cell; TLR, Toll-like receptor; TRAF, TNF receptor-associated factor; TRAM, TRIF-related adaptor molecules; Treg, regulatory T cell; TYK, tyrosine kinase.
